Regulon: NsrR regulon
Organism: Ralstonia metallidurans CH34
Source: RegPrecise 3
Regulator type: Transcription factor
Regulation mode: repressor
Size: 4 genes in 4 operons
Method: comparative genomics reconstruction; positions are relative to the first gene's start codon
Biological process: Nitrosative stress response
Effector: Nitric oxide
Regulator family: Rrf2
Regulator locus tag: Rmet_3383
Regulog: NsrR - Ralstonia

Regulated operons:
Operon PF10006
  Site: GATGCAATTTAAATGCATC at -53 (score 5.6)
  PF10006 (Rmet_4922): hypothetical protein, PF10006
Operon nsrR
  Site: CTTGCATTGGCGATGCACG at -25 (score 5.5)
  nsrR (Rmet_3383): Nitrite-sensitive transcriptional repressor NsrR
Operon nnrS
  Site: ATTGCATTTAAGATGCATG at -62 (score 5.6)
  nnrS (Rmet_5307): NnrS protein involved in response to NO
Operon hmp
  Site: CATGCATTTTACATGCATG at 32 (score 6)
  hmp (Rmet_3382): Flavohemoprotein (Hemoglobin-like protein) (Flavohemoglobin) (Nitric oxide dioxygenase) (EC 1.14.12.17)
